Ligand: SRPX2
Organism: Homo sapiens
Protein name: Sushi repeat-containing protein SRPX2

Receptors in cell-cell communication lists:
- PLAUR (Urokinase plasminogen activator surface receptor): listed by ConnectomeDB2025; inferred from the human pair; PMID 19667118